Rv1816 regulon
Mycobacterium tuberculosis H37Rv, Abasy Atlas

Regulator gene: HTH-type transcriptional regulator

Activated targets (2):
- Rv1816, HTH-type transcriptional regulator: weak evidence
- Rv1065, hypothetical protein: weak evidence

Targets with no stated sign (182):
- rsmG, rRNA small subunit methyltransferase G: weak evidence
- Rv2459, MFS-type transporter: weak evidence
- aspC, aspartate aminotransferase: weak evidence
- hadB, (3R)-hydroxyacyl-ACP dehydratase subunit HadB: weak evidence
- mce4D, Mce family protein Mce4D: weak evidence
- lprL, Mce family lipoprotein LprL: weak evidence
- clpC1, ATP-dependent protease ATP-binding subunit ClpC: weak evidence
- Rv3405c, HTH-type transcriptional regulator: weak evidence
- Rv1927, hypothetical protein: weak evidence
- nirB, nitrite reductase large subunit NirB: weak evidence
- emrB, multidrug resistance protein EmrB: weak evidence
- Rv0360c, hypothetical protein: weak evidence
- Rv2884, transcriptional regulator: weak evidence
- scoA, succinyl-CoA:3-ketoacid-CoA transferase subunit A: weak evidence
- Rv1501, hypothetical protein: weak evidence
- mbtH, hypothetical protein: weak evidence
- Rv0142, hypothetical protein: weak evidence
- Rv0637, (3R)-hydroxyacyl-ACP dehydratase subunit HadC: weak evidence
- Rv2119, hypothetical protein: weak evidence
- Rv0144, transcriptional regulator: weak evidence
- Rv3644c, DNA polymerase: weak evidence
- Rv3740c, diacyglycerol O-acyltransferase: weak evidence
- mmpL7, transmembrane transport protein MmpL7: weak evidence
- Rv0227c, membrane protein: weak evidence
- rnc, ribonuclease III: weak evidence
- Rv2629, hypothetical protein: weak evidence
- bkdA, branched-chain keto acid dehydrogenase E1 component subunit alpha: weak evidence
- bkdC, branched-chain keto acid dehydrogenase E2 component: weak evidence
- bkdB, branched-chain keto acid dehydrogenase E1 component subunit beta: weak evidence
- Rv0842, integral membrane protein: weak evidence
- nrdF1, ribonucleoside-diphosphate reductase subunit beta NrdF1: weak evidence
- Rv0841, transmembrane protein: weak evidence
- Rv1993c, hypothetical protein: weak evidence
- rocE, cationic amino acid transporter permease RocE: weak evidence
- amt, ammonium transporter integral membrane protein: weak evidence
- rsfA, anti-sigma-F factor antagonist RsfA: weak evidence
- hemA, glutamyl-tRNA reductase: weak evidence
- Rv1883c, hypothetical protein: weak evidence
- Rv3195, hypothetical protein: weak evidence
- Rv1670, hypothetical protein: weak evidence
- Rv3612c, hypothetical protein: weak evidence
- Rv2102, hypothetical protein: weak evidence
- Rv2974c, alanine-rich protein: weak evidence
- Rv0336, hypothetical protein: weak evidence
- Rv2360c, hypothetical protein: weak evidence
- Rv2851c, GCN5-like N-acetyltransferase: weak evidence
- egtA, glutamate--cysteine ligase: weak evidence
- PE_PGRS62, PE-PGRS family protein PE_PGRS62: weak evidence
- rskA, anti-sigma-K factor RskA: weak evidence
- Rv3273, transmembrane carbonic anhydrase: weak evidence
- Rv1458c, antibiotic ABC transporter ATP-binding protein: weak evidence
- rplS, 50S ribosomal protein L19: weak evidence
- dprE1, decaprenylphosphoryl-beta-D-ribose oxidase: weak evidence
- rplE, 50S ribosomal protein L5: weak evidence
- rplB, 50S ribosomal protein L2: weak evidence
- Rv2197c, transmembrane protein: weak evidence
- Rv0822c, hypothetical protein: weak evidence
- nrdB, ribonucleoside-diphosphate reductase subunit beta NrdB: weak evidence
- Rv1989c, hypothetical protein: weak evidence
- Rv1634, multidrug-efflux transporter: weak evidence
- Rv3120, hypothetical protein: weak evidence
- Rv3714c, hypothetical protein: weak evidence
- mbtC, polyketide synthetase: weak evidence
- Rv3903c, alanine/proline-rich protein: weak evidence
- Rv2966c, methyltransferase: weak evidence
- Rv3851, membrane protein: weak evidence
- Rv0996, transmembrane protein: weak evidence
- trmI, tRNA (adenine(58)-N(1))-methyltransferase: weak evidence
- fadE26, acyl-CoA dehydrogenase FadE26: weak evidence
- Rv1896c, S-adenosyl-L-methionine-dependent methyltransferase: weak evidence
- cysM, O-phosphoserine sulfhydrylase: weak evidence
- bpoB, peroxidase BpoB: weak evidence
- fadD8, fatty-acid--CoA ligase FadD8: weak evidence
- vapC8, ribonuclease VapC8: weak evidence
- vapC1, ribonuclease VapC1: weak evidence
- rpoC, DNA-directed RNA polymerase subunit beta': weak evidence
- Rv0634A, hypothetical protein: weak evidence
- Rv3645, transmembrane protein: weak evidence
- Rv0909, antitoxin: weak evidence
- uppS, decaprenyl diphosphate synthase: weak evidence
- gpm2, phosphoglycerate mutase: weak evidence
- rpfC, resuscitation-promoting factor RpfC: weak evidence
- oxyS, oxidative stress response regulatory protein OxyS: weak evidence
- mycP2, membrane-anchored mycosin: weak evidence
- recC, exonuclease V subunit gamma RecC: weak evidence
- Rv2082, hypothetical protein: weak evidence
- Rv2054, hypothetical protein: weak evidence
- vapC26, ribonuclease VapC26: weak evidence
- eccB4, ESX-4 secretion system protein EccB4: weak evidence
- cwsA, cell wall synthesis protein CwsA: weak evidence
- Rv1517, hypothetical protein: weak evidence
- rimM, 16S rRNA processing protein RimM: weak evidence
- Rv0194, multidrug ABC transporter ATPase/permease: weak evidence
- pbpB, penicillin-binding membrane protein PbpB: weak evidence
- lprO, lipoprotein LprO: weak evidence
- sseC1, hypothetical protein: weak evidence
- lprK, Mce family lipoprotein LprK: weak evidence
- lprI, lipoprotein LprI: weak evidence
- rpsJ, 30S ribosomal protein S10: weak evidence
- lprA, lipoprotein LprA: weak evidence
- Rv1951c, hypothetical protein: weak evidence
- vapC32, ribonuclease VapC32: weak evidence
- Rv3128c, pseudo: weak evidence
- nrnA, bifunctional oligoribonuclease/PAP phosphatase NrnA: weak evidence
- ponA2, bifunctional penicillin-insensitive transglycosylase/penicillin-sensitive transpeptidase: weak evidence
- mutT1, 8-oxo-dGTP diphosphatase: weak evidence
- mihF, integration host factor MihF: weak evidence
- ctpV, copper transporter ATPase V: weak evidence
- Rv0501, UDP-glucose 4-epimerase GalE: weak evidence
- Rv0875c, hypothetical protein: weak evidence
- Rv3479, transmembrane protein: weak evidence
- Rv0770, oxidoreductase: weak evidence
- tuf, elongation factor Tu: weak evidence
- Rv2177c, transposase: weak evidence
- Rv0463, membrane protein: weak evidence
- Rv3194c, secreted protein: weak evidence
- Rv3661, hypothetical protein: weak evidence
- ppsC, phthiocerol synthesis polyketide synthase type I PpsC: weak evidence
- moeB2, molybdenum cofactor biosynthesis protein MoeB: weak evidence
- Rv2137c, hypothetical protein: weak evidence
- infA, translation initiation factor IF-1: weak evidence
- Rv1459c, alpha-(1->6)-mannopyranosyltransferase: weak evidence
- uppP, undecaprenyl-diphosphatase: weak evidence
- vapC46, ribonuclease VapC46: weak evidence
- lpqV, lipoprotein LpqV: weak evidence
- Rv2277c, glycerolphosphodiesterase: weak evidence
- ephC, epoxide hydrolase EphC: weak evidence
- Rv0968, hypothetical protein: weak evidence
- rpmD, 50S ribosomal protein L30: weak evidence
- Rv3463, hypothetical protein: weak evidence
- rplO, 50S ribosomal protein L15: weak evidence
- Rv2617c, transmembrane protein: weak evidence
- PE6, PE family protein PE6: weak evidence
- Rv1288, hypothetical protein: weak evidence
- Rv1225c, hypothetical protein: weak evidence
- Rv0576, transcriptional regulator: weak evidence
- Rv0495c, hypothetical protein: weak evidence
- Rv0499, hypothetical protein: weak evidence
- Rv0991c, hypothetical protein: weak evidence
- papA4, polyketide synthase associated protein PapA: weak evidence
- Rv0497, transmembrane protein: weak evidence
- Rv2159c, hypothetical protein: weak evidence
- Rv3807c, decaprenylphosphoryl-5-phosphoribose phosphatase: weak evidence
- glpQ2, glycerophosphoryl diester phosphodiesterase GlpQ: weak evidence
- desA2, acyl-ACP desaturase DesA: weak evidence
- Rv3440c, hypothetical protein: weak evidence
- qcrB, ubiquinol-cytochrome C reductase cytochrome subunit B: weak evidence
- qcrA, ubiquinol-cytochrome C reductase rieske iron-sulfur subunit: weak evidence
- Rv0837c, hypothetical protein: weak evidence
- proC, pyrroline-5-carboxylate reductase: weak evidence
- Rv3695, membrane protein: weak evidence
- pstB2, phosphate ABC transporter ATP-binding protein PstB: weak evidence
- Rv3694c, transmembrane protein: weak evidence
- Rv3705c, hypothetical protein: weak evidence
- ppsD, phthiocerol synthesis polyketide synthase type I PpsD: weak evidence
- Rv0567, methyltransferase/methylase: weak evidence
- sseC2, hypothetical protein: weak evidence
- Rv1461, hypothetical protein: weak evidence
- mhpF, acetaldehyde dehydrogenase: weak evidence
- ilvX, acetohydroxyacid synthase large subunit: weak evidence
- serB2, phosphoserine phosphatase SerB: weak evidence
- mmpL13b, transmembrane transport protein: weak evidence
- Rv3213c, SOJ/ParA-like protein: weak evidence
- Rv2923c, hypothetical protein: weak evidence
- glnB, nitrogen regulatory protein P-II: weak evidence
- lysX, bifunctional lysine--tRNA ligase/phosphatidylglycerol lysyltransferase: weak evidence
- ispD, 2-C-methyl-D-erythritol 4-phosphate cytidylyltransferase: weak evidence
- Rv3753c, hypothetical protein: weak evidence
- pks18, alpha-pyrone synthesis polyketide synthase-like protein: weak evidence
- mak, maltokinase: weak evidence
- Rv3725, oxidoreductase: weak evidence
- Rv2655c, prophage protein: weak evidence
- ligA, DNA ligase A: weak evidence
- mptA, alpha(1->6)-mannopyranosyltransferase A: weak evidence
- rpsF, 30S ribosomal protein S6: weak evidence
- Rv2558, hypothetical protein: weak evidence
- Rv1669, hypothetical protein: weak evidence
- Rv1990A: weak evidence
- Rv0141c, hypothetical protein: weak evidence
- Rv0552, hypothetical protein: weak evidence
- Rv3492c, Mce associated protein: weak evidence
- Rv1414, hypothetical protein: weak evidence
